Pathway figure: Construction of acetyl-CoA and DBAT hybrid metabolic pathway for acetylation of 10-deacetylbaccatin III to baccatin III
Paper: Construction of acetyl-CoA and DBAT hybrid metabolic pathway for acetylation of 10-deacetylbaccatin III to baccatin III. Hao Wang, et al. Acta Pharm Sin B. 2021 Oct;11(10):3322-3334. PMC8546859, AF1

Caption: Figure
